BRAF: pathway-derived functional interactions
Reactome functional interaction network. Organism: Homo sapiens.

- BRAF acts on [activation, catalysis, inhibition, same complex, same reaction, shared input] KSR1.
- BRAF acts on [activation, same complex, same reaction, shared input] SFN, YWHAE, YWHAG, YWHAH, YWHAQ, YWHAZ.
- BRAF acts on [activation] MAP2K3, MAP2K6.
- BRAF acts on [catalysis] MAP2K4.
- BRAF acts on and is acted on by [activation, catalysis, same complex, same reaction, shared input] HRAS, KRAS, NRAS, RAF1, YWHAB.
- BRAF acts on and is acted on by [catalysis, same complex, shared input] ARAF.
- BRAF inhibits (-) [inhibition, shared input] AGK, AKAP9, FAM131B, KIAA1549, PAPSS1, SND1, TRIM24.
- BRAF is acted on by [activation, catalysis, inhibition, same complex, shared input] MAP2K1, MAP2K2, MAPK1, MAPK3.
- BRAF is acted on by [activation, same complex, shared input] RAP1A, RIT1, RIT2.
- BRAF is acted on by [activation, same reaction] IQGAP1.
- BRAF is acted on by [activation] MAP3K11, PAK2, PAK4, PHB1, PIN1, PPP2CA, PPP2R1A, PPP2R2B, PRKCA, PRKCB, RAP1B.
- BRAF is acted on by [catalysis] MRAS, PPP1CB, PPP1CC, PPP5C, RRAS, SHOC2.
- BRAF is functionally linked, without direction, to [catalysis, inhibition, same complex, shared input] MARK3.
- BRAF is functionally linked, without direction, to [same complex, same reaction, shared input] PEBP1.
- BRAF is functionally linked, without direction, to [same complex, shared input] CRK, KIDINS220, LAMTOR2, LAMTOR3, NGF, NTRK1, PAQR3, WDR83.
- BRAF is functionally linked, without direction, to [same complex] SPRY2.
- BRAF is inhibited by (-) [inhibition] BRAP.